HADHB (hydroxyacyl-CoA dehydrogenase/3-ketoacyl-CoA thiolase/enoyl-CoA hydratase (trifunctional protein), beta subunit)
Signalling relations curated in SPIKE. Organism: Homo sapiens.

- Interacts with: NFKB2 (Y2H) [PMID 14743216, 17145710]; MAP1LC3B [PMID 20562859]; MAP3K1 (Y2H) [PMID 14743216, 17145710]; MAP1LC3A [PMID 20562859]; APP (IP) [PMID 16189514]; RIPK2 (Y2H) [PMID 14743216, 17145710]; GABARAPL1 [PMID 20562859]; TNNI3K (Y2H) [PMID 12721663]; VCL (IP) [PMID 16189514]